L3MBTL3
Organism: Homo sapiens

Complexes listed under this subunit:
1. L3MBTL3 x2 [PDB; PDB:4fl6]